A lipid-related gene of Danio rerio (LIPID MAPS Proteome Database).

EC Number: 2.7.10.1
KEGG pathways: Cytokine-cytokine receptor interaction; Endocytosis; Focal adhesion; Gap junction
GO function: ATP binding (IEA); platelet-derived growth factor alpha-receptor activity (IEA)
GO process: chemotaxis (IEA); multicellular organismal development (IEA)
GO component: integral component of membrane (IEA); plasma membrane (IEA)
Domains: Immunoglobulin I-set; Immunoglobulin subtype; Immunoglobulin subtype 2; Immunoglobulin-like domain; Immunoglobulin-like fold; Platelet-derived growth factor receptor alpha; Protein kinase domain; Protein kinase, ATP binding site; Protein kinase-like domain; Serine-threonine/tyrosine-protein kinase catalytic domain; Tyrosine-protein kinase, CSF-1/PDGF receptor family; Tyrosine-protein kinase, active site; Tyrosine-protein kinase, catalytic domain; Tyrosine-protein kinase, receptor class III, conserved site

Name of this entry: pdgfra, platelet-derived growth factor receptor, alpha polypeptide (Danio rerio).